EC 1.1.3.11: L-sorbose oxidase (BRENDA)
Reaction: L-sorbose + O2 = 5-dehydro-D-fructose + H2O2
Class: Oxidoreductases > Acting on the CH-OH group of donors > With oxygen as acceptor
Synonyms: oxidase, sorbose

Yamada, Y.; Iizuka, K.; Aida, K.; Uemura, T. Enzymatic studies on the oxidation of sugar and sugar alcohol. 3. Purification and properties of L-sorbose oxidase from Trametes sanguinea (1967), J. Biochem., 62, 223-229.
Organisms: Trametes sanguinea
Protein: IFO 4923
Natural substrates and products: L-sorbose + O2 -> 5-dehydro-D-fructose + H2O2
Substrates and products: D-galactose + O2 -> 2-dehydro-D-galactose + H2O2; D-glucose + O2 -> 2-dehydro-D-glucose + H2O2; D-xylose + O2 -> ?; L-sorbose + 2,6-dichloroindophenol -> 5-dehydro-D-fructose + reduced 2,6-dichlorophenolindophenol
Inhibitors (-): Ag+ (0.1 mM AgNO3 complete inhibition); Cu2+ (slight); F- (slight); Hg2+ (0.1 mM HgCl2 complete inhibition); Mn2+ (slight); Ni2+ (slight); Pb2+ (slight)
KM: 1.2 mM for D-glucose (acceptor O2); 1.8 mM for D-glucose (acceptor 2,6-dichlorophenolindophenol); 22 mM for L-sorbose (acceptor O2); 100 mM for L-sorbose (acceptor 2,6-dichlorophenolindophenol)
pH optimum: 5.7-6 (potassium phosphate buffer)
pH range: 5.1-7 (pH 5.1: about 85% of maximal activity, pH 7.0: about 40% of maximal activity)
Thermal stability: 45-60 °C (5 min, stable); 75 °C (5 min, complete loss of activity)